Gentamicin X2 (cpd17804) in ModelSEED biochemistry

formula C19H41N4O10, charge 3; SMILES C[NH2+][C@@H]1[C@@H](O)[C@@H](O[C@@H]2[C@@H](O)[C@H](O[C@H]3O[C@H](CO)[C@@H](O)[C@H](O)[C@H]3N)[C@@H]([NH3+])C[C@H]2[NH3+])OC[C@]1(C)O; InChIKey HFLKNINDVFJPQT-ZFAMMYHGSA-Q

Synonyms: gentamycin X2

KEGG C17702; MetaCyc CPD-14214

Formed in:
- H2O [inside] + ATP [inside] + Gentamicin X2 [inside] => ADP [inside] + Phosphate [inside] + H+ [inside] + Gentamicin X2 [outside] (rxn18830, EC 3.6.3.44)
- S-Adenosyl-L-methionine + Gentamicin A <=> S-Adenosyl-homocysteine + H+ + Gentamicin X2 (rxn23488, EC 2.1.1.-)
Consumed in:
- S-Adenosyl-L-methionine + Gentamicin X2 <=> S-Adenosyl-homocysteine + H+ + G418 (rxn23489, EC 2.1.1.-)
- O2 + L-Glutamate + H+ + Gentamicin X2 => 2-Oxoglutarate + H2O2 + JI-20A (rxn23490)